Monoglucosyl-1,2 diisoheptadecanoylglycerol (cpd15740) in ModelSEED biochemistry

formula C43H82O10, charge 0, mass 758.0

Formed in:
- UDP-glucose + 1,2-Diisoheptadecanoyl-sn-glycerol <=> UDP + H+ + Monoglucosyl-1,2 diisoheptadecanoylglycerol (rxn10283)
Consumed in:
- 0.01816 phosphatidylethanolamine ditetradecanoyl + 0.07327 phosphatidylethanolamine dihexadecanoyl + 0.02483 phosphatidylethanolamine dioctadecanoyl + 0.005699 Phosphatidylglycerol ditetradecanoyl + 0.02308 Phosphatidylglycerol dihexadecanoyl + 0.007846 Phosphatidylglycerol dioctadecanoyl + 0.05369 Diisoheptadecanoylphosphatidylethanolamine + 0.1262 Dianteisoheptadecanoylphosphatidylethanolamine + 0.008684 Diisotetradecanoylphosphatidylethanolamine + 0.1459 Diisopentadecanoylphosphatidylethanolamine + 0.2473 Dianteisopentadecanoylphosphatidylethanolamine + 0.0341 Diisohexadecanoylphosphatidylethanolamine + 0.008709 Triglucosyl-1,2 dipalmitoylglycerol + 0.002095 Triglucosyl-1,2 dimyristoylglycerol + 0.003029 Triglucosyl-1,2 distearoylglycerol + 0.006468 Triglucosyl-1,2 diisoheptadecanoylglycerol + 0.0152 Triglucosyl-1,2 dianteisoheptadecanoylglycerol + 0.001002 Triglucosyl-1,2 diisotetradecanoylglycerol + 0.0171 Triglucosyl-1,2 diisopentadecanoylglycerol + 0.02897 Triglucosyl-1,2 dianteisopentadecanoylglycerol + 0.004053 Triglucosyl-1,2 diisohexadecanoylglycerol + 0.01694 Diisoheptadecanoylphosphatidylglycerol + 0.03982 Dianteisoheptadecanoylphosphatidylglycerol + 0.002726 Diisotetradecanoylphosphatidylglycerol + 0.04589 Diisopentadecanoylphosphatidylglycerol + 0.07776 Dianteisopentadecanoylphosphatidylglycerol + 0.01074 Diisohexadecanoylphosphatidylglycerol + 0.01447 Diglucosyl-1,2 dipalmitoylglycerol + 0.003517 Diglucosyl-1,2 dimyristoylglycerol + 0.004989 Diglucosyl-1,2 distearoylglycerol + 0.0107 Diglucosyl-1,2 diisoheptadecanoylglycerol + 0.02515 Diglucosyl-1,2 dianteisoheptadecanoylglycerol + 0.001682 Diglucosyl-1,2 diisotetradecanoylglycerol + 0.02855 Diglucosyl-1,2 diisopentadecanoylglycerol + 0.04838 Diglucosyl-1,2 dianteisopentadecanoylglycerol + 0.006735 Diglucosyl-1,2 diisohexadecanoylglycerol + 0.01119 Monoglucosyl-1,2 dipalmitoylglycerol + 0.00276 Monoglucosyl-1,2 dimyristoylglycerol + 0.003807 Monoglucosyl-1,2 distearoylglycerol + 0.008216 Monoglucosyl-1,2 diisoheptadecanoylglycerol + 0.01931 Monoglucosyl-1,2 dianteisoheptadecanoylglycerol + 0.00132 Monoglucosyl-1,2 diisotetradecanoylglycerol + 0.02224 Monoglucosyl-1,2 diisopentadecanoylglycerol + 0.03768 Monoglucosyl-1,2 dianteisopentadecanoylglycerol + 0.005208 Monoglucosyl-1,2 diisohexadecanoylglycerol + 0.002845 Palmitoyllysylphophatidylglycerol + 0.0006934 Myristoyllysylphophatidylglycerol + 0.0009777 Stearoyllysylphophatidylglycerol + 0.0021 Isoheptadecanoyllysylphophatidylglycerol + 0.004935 Anteisoheptadecanoyllysylphophatidylglycerol + 0.0003316 Isotetradecanoyllysylphophatidylglycerol + 0.005621 Isopentadecanoyllysylphophatidylglycerol + 0.009523 Anteisopentadecanoyllysylphophatidylglycerol + 0.001324 Isohexadecanoyllysylphophatidylglycerol + 0.0005977 Palmitoylcardiolipin (B. subtilis) + 0.0001484 Myristoylcardiolipin (B. subtilis) + 0.0002022 Stearoylcardiolipin (B. subtilis) + 0.0004375 Isoheptadecanoylcardiolipin (B. subtilis) + 0.001028 Anteisoheptadecanoylcardiolipin (B. subtilis) + 0.001192 Isopentadecanoylcardiolipin (B. subtilis) + 0.002019 Anteisopentadecanoylcardiolipin (B. subtilis) + 0.0002781 Isohexadecanoylcardiolipin (B. subtilis) <=> Lipid composition of B. subtilis (rxn10201)
- UDP-glucose + Monoglucosyl-1,2 diisoheptadecanoylglycerol <=> UDP + H+ + Diglucosyl-1,2 diisoheptadecanoylglycerol (rxn10274)
- 0.0115188 Phosphatidylglycerol ditetradecanoyl + 0.0466491 Phosphatidylglycerol dihexadecanoyl + 0.0158583 Phosphatidylglycerol dioctadecanoyl + 0.0176025 Triglucosyl-1,2 dipalmitoylglycerol + 0.00423439 Triglucosyl-1,2 dimyristoylglycerol + 0.00612218 Triglucosyl-1,2 distearoylglycerol + 0.0130731 Triglucosyl-1,2 diisoheptadecanoylglycerol + 0.0307221 Triglucosyl-1,2 dianteisoheptadecanoylglycerol + 0.00202523 Triglucosyl-1,2 diisotetradecanoylglycerol + 0.0345623 Triglucosyl-1,2 diisopentadecanoylglycerol + 0.0585539 Triglucosyl-1,2 dianteisopentadecanoylglycerol + 0.00819188 Triglucosyl-1,2 diisohexadecanoylglycerol + 0.0342389 Diisoheptadecanoylphosphatidylglycerol + 0.0804838 Dianteisoheptadecanoylphosphatidylglycerol + 0.00550976 Diisotetradecanoylphosphatidylglycerol + 0.0927524 Diisopentadecanoylphosphatidylglycerol + 0.157168 Dianteisopentadecanoylphosphatidylglycerol + 0.0217076 Diisohexadecanoylphosphatidylglycerol + 0.0292466 Diglucosyl-1,2 dipalmitoylglycerol + 0.00710852 Diglucosyl-1,2 dimyristoylglycerol + 0.0100837 Diglucosyl-1,2 distearoylglycerol + 0.0216267 Diglucosyl-1,2 diisoheptadecanoylglycerol + 0.0508329 Diglucosyl-1,2 dianteisoheptadecanoylglycerol + 0.00339964 Diglucosyl-1,2 diisotetradecanoylglycerol + 0.057705 Diglucosyl-1,2 diisopentadecanoylglycerol + 0.0977851 Diglucosyl-1,2 dianteisopentadecanoylglycerol + 0.0136127 Diglucosyl-1,2 diisohexadecanoylglycerol + 0.0226171 Monoglucosyl-1,2 dipalmitoylglycerol + 0.00557848 Monoglucosyl-1,2 dimyristoylglycerol + 0.00769467 Monoglucosyl-1,2 distearoylglycerol + 0.0166061 Monoglucosyl-1,2 diisoheptadecanoylglycerol + 0.0390292 Monoglucosyl-1,2 dianteisoheptadecanoylglycerol + 0.00266797 Monoglucosyl-1,2 diisotetradecanoylglycerol + 0.0449513 Monoglucosyl-1,2 diisopentadecanoylglycerol + 0.0761584 Monoglucosyl-1,2 dianteisopentadecanoylglycerol + 0.0105264 Monoglucosyl-1,2 diisohexadecanoylglycerol + 0.00575028 Palmitoyllysylphophatidylglycerol + 0.00140149 Myristoyllysylphophatidylglycerol + 0.00197612 Stearoyllysylphophatidylglycerol + 0.0042445 Isoheptadecanoyllysylphophatidylglycerol + 0.00997457 Anteisoheptadecanoyllysylphophatidylglycerol + 0.000670226 Isotetradecanoyllysylphophatidylglycerol + 0.0113611 Isopentadecanoyllysylphophatidylglycerol + 0.0192478 Anteisopentadecanoyllysylphophatidylglycerol + 0.00267606 Isohexadecanoyllysylphophatidylglycerol + 0.00120806 Palmitoylcardiolipin (B. subtilis) + 0.000299945 Myristoylcardiolipin (B. subtilis) + 0.000408685 Stearoylcardiolipin (B. subtilis) + 0.00088427 Isoheptadecanoylcardiolipin (B. subtilis) + 0.00207778 Anteisoheptadecanoylcardiolipin (B. subtilis) + 0.00240926 Isopentadecanoylcardiolipin (B. subtilis) + 0.00408078 Anteisopentadecanoylcardiolipin (B. subtilis) + 0.000562093 Isohexadecanoylcardiolipin (B. subtilis) <=> Lipid composition of B. subtilis (rxn13568)